SCD6 (SGD:S000006333)
GO-CAM causal activity model. Organism: Saccharomyces cerevisiae S288C.

Annotated activities:
- SCD6 has eukaryotic initiation factor 4G binding [direct assay: PMID 22284680]
- SCD6 has mRNA binding [direct assay: PMID 22284680]
- SCD6 acts in negative regulation of translational initiation [mutant phenotype: PMID 20832728]
- SCD6 acts in P-body assembly [mutant phenotype: PMID 22284680]
- SCD6 acts in cytoplasmic stress granule assembly [mutant phenotype: PMID 22284680]
Other statements:
- SCD6 (located in P-body) [direct assay: PMID 22284680]
- SCD6 (located in cytoplasm) [high throughput direct assay: PMID 14562095]
- SCD6 (located in cytoplasmic stress granule) [direct assay: PMID 22284680]
- SCD6 (located in cytoplasmic stress granule) [high throughput direct assay: PMID 26777405]